Text mining of the figure suggests these Homo sapiens genes: NECTIN1, NR1I2, ATP6AP2, STS, PYCARD, IRF6, CASP1, CASP2, CASP4, CASP5, CASP6, CASP8, CASP9, CASP10, CASP12, CASP14, CASP3, CASP7, GSDMD, RIPK1, KRR1, GSDME

Caption: Pyroptosis is mediated by several pathways: (A) In the classical pyroptosis signaling pathway, NLRP3 is activated under the stimulation of PAMPs/DAMPs as well as cytoplasmic disturbances, termed as homeostasis altering molecular properties (HAMPs), then the PYD at the NLRP3 N-terminal binds to the ASC protein containing the PYD domain, and the CARD of ASC binds to the CARD of pro-caspase-1 to form a multi-protein complex and activate Caspase-1. Activated Caspase-1 cleaves GSDMD and divides GSDMD protein into lipophilic N-terminal domain and hydrophilic C-terminal domain, the N-terminal domain binds to the lipids on the cell membrane to form pores, causing the release of cell contents. On the other hand, the N-terminal produced by cleavage from GSDMD has another function for promoting the proteolytic activation of caspase-1, helps to form active IL-1β and IL-18. At the same time, cells release IL-1β and IL-18 released to the outside of the cell during pyroptosis recruit more inflammatory cells and expand the inflammatory response. (B) In the non-classicial pyroptosis signaling pathway, Caspase-4, 5, and 11 are activated under the stimulation of bacteria and other signals. The GSDMD is cleaved by the activated Caspase-4, 5, and 11 to form the lipophilic N-terminal domain, inducing cell membrane perforation and causing inflammation. (C) In Caspase-8-dependent pyroptosis signaling pathway, Caspase-8 is activated by Yersinia via the TLR4/RIP1 signaling pathway to induce pyroptosis. (D) In Caspase-3-dependent pyroptosis signaling pathway, Caspase-3 promotes the recruitment of the GSDME-N domain to the cell membrane by cutting off GSDME and induces the formation of cell pores, thus leading to pyroptosis.
Paper: Pyroptosis and respiratory diseases: A review of current knowledge. Jialiang Sun, et al. Front Immunol. 2022;13:920464. PMC9561627, F1
Pathway figure: Pyroptosis and respiratory diseases: A review of current knowledge
